The TGFB/BAMBI pathway
Cytokine-induced alterations of BAMBI mediate the reciprocal regulation of human Th17/Treg cells in response to cigarette smoke extract. Hong-Ju Liu, et al. Int J Mol Med. 2018 Dec;42(6):3404-3414. PMC6202106, F7

Schematic representation of the TGF-β/BAMBI pathway. (A) In the presence of TGF-β1, TCR-activated CD4+ T cells express both RORC and FOXP3. Enough Tregs keep effector T cells in check since RORC (a Th17‑specific transcription factor) activity is antagonized by FOXP3. (B) However, upon inflammatory insult or CSE exposure, BAMBI overexpression by the activated immune system in susceptible individuals will suppress the generation of TGF-β-induced Tregs and evoke pro‑inflammatory responses dominated by Th17 cells. BAMBI, BMP and activin membrane‑bound inhibitor; FOXP3, forkhead box P3; TCR, T cell receptor; TGF-β, transforming growth factor β; RORC, retinoic acid-related orphan receptor C.

Automatic matches of the figure's words to Homo sapiens gene names (unchecked): SMAD2, SMAD3, FOXP3, RORC, BAMBI
Automatic matches of the figure's words to Mus musculus gene names (unchecked): Smad2, Smad3, Foxp3, Rorc, Tgfbr2, Bambi
